Organism: Arabidopsis thaliana
Source: ATRM (Arabidopsis Transcriptional Regulatory Map)

Activated targets (1):
- STY2 (AT4G36260), Lateral root primordium (LRP) protein-like protein: PMID 20176890, 18315540

Repressed targets (2):
- GA3OX1 (AT1G15550), gibberellin 3-oxidase 1: PMID 16303558, 17023565, 17933900, 17461781, 18315540, 18422904, 17238911
- GA3OX2 (AT1G80340), gibberellin 3-oxidase 2: PMID 16303558, 18315540

Regulon: SPT regulon
Regulator gene: AT4G36930, basic helix-loop-helix (bHLH) DNA-binding superfamily protein
